Reaction: all-trans-beta-carotene (MNXM1108250) + a reduced two electron carrier (MNXM36) + O2 (MNXM735438) = Acceptor (MNXM8975) + beta-carotene 15,15' epoxide (MNXM97059) + H2O (WATER)
Not balanced or not checked.
Compounds:
- all-trans-beta-carotene (MNXM1108250; chebi:17579), C40H56, charge 0, SMILES CC1=C(/C=C/C(C)=C/C=C/C(C)=C/C=C/C=C(C)/C=C/C=C(C)/C=C/C2=C(C)CCCC2(C)C)C(C)(C)CCC1
- a reduced two electron carrier (MNXM36; metacycM:Donor-H2), H4*, charge 0, SMILES [H][*]([H])([H])[H]
- O2 (MNXM735438; chebi:15379), O2, charge 0, SMILES O=O
- Acceptor (MNXM8975; keggC:C00028)
- beta-carotene 15,15' epoxide (MNXM97059; chebi:67227), C40H56O, charge 0, SMILES CC1=C(/C=C/C(C)=C/C=C/C(C)=C/C2OC2/C=C(C)/C=C/C=C(C)/C=C/C2=C(C)CCCC2(C)C)C(C)(C)CCC1
- H2O (WATER; mnx:WATER), H2O, charge 0, SMILES [H]O[H]

The same reaction in each source database:
- ModelSEED: O2 + beta-Carotene + Donor-H2 = H2O + Acceptor + beta-carotene 15,15' epoxide

Names: RXN-13420.c

Source identifiers: ModelSEED rxn23661
MetaNetX MNXR176688
